LINC02132 (Homo sapiens): relations recorded in Comparative Toxicogenomics Database

LINC02132 is affected by S-(1,2-dichlorovinyl)-L-cysteine [PMID 35811015]; lipopolysaccharide [PMID 35811015].